# SCF-SKP2
Type: complex
Organism: Homo sapiens
Identifier: SIGNOR-C136
Members: SKP1, SKP2, CUL1

Targets:
SCF-SKP2 (complex) destabilizes CDK9 by polyubiquitination. PMID 11689688
SCF-SKP2 (complex) destabilizes CDKN1B by polyubiquitination; target modified by phosphorylation:Thr187. PMID 10375532
SCF-SKP2 (complex) destabilizes E2F1 by polyubiquitination. PMID 10559858
SCF-SKP2 (complex) destabilizes RBL2 by polyubiquitination; target modified by phosphorylation:Ser672. PMID 12435635
SCF-SKP2 (complex) destabilizes CCNE1 by ubiquitination; target modified by phosphorylation:Ser399;Thr395. PMID 11533444
SCF-SKP2 (complex) destabilizes CCNE2 by ubiquitination; target modified by phosphorylation:Ser383;Thr392. PMID 11533444
SCF-SKP2 (complex) destabilizes CDKN1A by ubiquitination. PMID 9736735
SCF-SKP2 (complex) destabilizes CDKN1B by ubiquitination; target modified by phosphorylation:Thr187. PMID 10559916
SCF-SKP2 (complex) destabilizes IDH1 by ubiquitination; target modified by phosphorylation:Thr157. PMID 34929314
SCF-SKP2 (complex) destabilizes MEF2D by ubiquitination. PMID 25733682
SCF-SKP2 (complex) down-regulates the quantity of MYC by ubiquitination. PMID 20852628